MNXR177744: ferric chelate reductase (ambigous)

Reaction: 2 Fe(2+) + 2 a siderophore + NADP(+) = 2 Fe-siderophores + NADPH
Not balanced or not checked.
Compounds:
- Fe(2+) (MNXM1370983; chebi:29033), Fe, charge 2, SMILES [Fe+2]
- a siderophore (MNXM165157; metacycM:Siderophore), H4*, charge 0, SMILES [H][*]([H])([H])[H]
- NADP(+) (MNXM5; chebi:58349), C21H25N7O17P3, charge -3, SMILES NC(=O)C1=CC=C[N+]([C@@H]2O[C@H](COP(=O)([O-])OP(=O)([O-])OC[C@H]3O[C@@H](N4C=NC5=C4N=CN=C5N)[C@H](OP(=O)([O-])[O-])[C@@H]3O)[C@@H](O)[C@H]2O)=C1
- Fe-siderophores (MNXM512016; seedM:cpd27062), Fe*, charge 3, SMILES [*][Fe+3]
- NADPH (MNXM738702; chebi:57783), C21H26N7O17P3, charge -4, SMILES NC(=O)C1=CN([C@@H]2O[C@H](COP(=O)([O-])OP(=O)([O-])OC[C@H]3O[C@@H](N4C=NC5=C4N=CN=C5N)[C@H](OP(=O)([O-])[O-])[C@@H]3O)[C@@H](O)[C@H]2O)C=CC1
EC numbers: 1.16.1.9 (ferric-chelate reductase (NADPH))

The same reaction in each source database:
- ModelSEED rxn26432 (ferric chelate reductase (ambigous); Fe(II):NADP+ oxidoreductase; NADPH:Fe3+-EDTA reductase; RXN0-6555.c; ferric reductase, NADPH-dependent; ferric-chelate reductase (NADPH); iron chelate reductase (ambigous); yqjH (gene name)): NADP + 2 Fe+2 + 2 Siderophore = NADPH + H+ + 2 Fe-siderophores
